Pentose phosphate pathway in Sinorhizobium fredii (strain NBRC 101917 / NGR234)

Class: Carbohydrate degradation

Sub-pathway: D-ribose 5-phosphate from D-ribulose 5-phosphate (non-oxidative stage)
Step 1 of 1: Ribose-5-phosphate isomerase A, gene rpiA (NGR_c17020), UniProt C3MDE7, EC 5.3.1.6
  aldehydo-D-ribose 5-phosphate = D-ribulose 5-phosphate [RHEA:14657]
  Function: Catalyzes the reversible conversion of ribose-5-phosphate to ribulose 5-phosphate.
  Evidence for the pathway: by sequence model

Sub-pathway: D-glyceraldehyde 3-phosphate and beta-D-fructose 6-phosphate from D-ribose 5-phosphate and D-xylulose 5-phosphate (non-oxidative stage)
Step 2 of 3: Transaldolase, gene tal (NGR_c31170), UniProt C3M9S7, EC 2.2.1.2
  D-sedoheptulose 7-phosphate + D-glyceraldehyde 3-phosphate = D-erythrose 4-phosphate + beta-D-fructose 6-phosphate [RHEA:17053]
  Location: Cytoplasm
  Evidence for the pathway: by sequence model
